# Oxolamine citrate
KEGG drug D08316
Also called: Perebron (TN)

[Properties]
- Formula: C14H19N3O. C6H8O7
- Exact mass: 437.1798
- Mol weight: 437.44

[Efficacy]
- Antitussive

[Classification]
- Anatomical Therapeutic Chemical (ATC) classification > R RESPIRATORY SYSTEM > R05 COUGH AND COLD PREPARATIONS > R05D COUGH SUPPRESSANTS, EXCL. COMBINATIONS WITH EXPECTORANTS > R05DB Other cough suppressants > R05DB07 Oxolamine

[Comment]
- ATC code: R05DB07
- Chemical structure group: DG01085

[Cross-references]
- CAS: 1949-20-8
- PubChem: 96025003
- LigandBox: D08316
- J-GLOBAL: J220.071F
